Organism: Staphylococcus aureus (strain COL)

Sub-pathway: CDP-diacylglycerol from sn-glycerol 3-phosphate
Step 3 of 3: Phosphatidate cytidylyltransferase, gene cdsA (SACOL1280), UniProt Q5HGH0, EC 2.7.7.41
  a 1,2-diacyl-sn-glycero-3-phosphate + CTP + H(+) => a CDP-1,2-diacyl-sn-glycerol + diphosphate [RHEA:16229]
  Location: Cell membrane; Multi-pass membrane protein
  Evidence for the pathway: by similarity

Pathway: CDP-diacylglycerol biosynthesis (phospholipid metabolism) in Staphylococcus aureus (strain COL).
